Greb1: innate immunity interactions
Curated in InnateDB. Organism: Mus musculus.

- Zfp322a interacts with Greb1 (physical association; Greb1 dna). chromatin immunoprecipitation array, embryonic stem cell line, PMID 24550733